D-alanine degradation in Escherichia coli O127:H6 (strain E2348/69 / EPEC)

Class: Amino-acid degradation

Sub-pathway: NH(3) and pyruvate from D-alanine
Step 1 of 1: D-amino acid dehydrogenase, gene dadA (E2348C_1308), UniProt B7UQ73, EC 1.4.99.-
  a D-alpha-amino acid + A + H2O = a 2-oxocarboxylate + AH2 + NH4(+) [RHEA:18125]
  Cofactors: FAD
  Function: Oxidative deamination of D-amino acids.
